Regulation of neuronal action potential enabled by fbrsl1 Drer
Organism: Danio rerio
Type: Gene Ontology causal activity model

Activities:
1. activity of fbrsl1 [mutant phenotype: PMID 41232796]
   is causally upstream of or within regulation of neuronal action potential [mutant phenotype: PMID 41232796]
2. activity of fbrsl1 [mutant phenotype: PMID 41232796]
   is causally upstream of or within regulation of heart contraction [mutant phenotype: PMID 41232796]

Gene products: fbrsl1